Pathway: coenzyme A biosynthesis
Organism: Mycoplasma mobile (strain ATCC 43663 / 163K / NCTC 11711) (Mesomycoplasma mobile)

Class: Cofactor biosynthesis

Sub-pathway: CoA from (R)-pantothenate
Step 1 of 5: Type III pantothenate kinase, gene coaX (MMOB5910), UniProt Q6KH54, EC 2.7.1.33
  (R)-pantothenate + ATP = (R)-4'-phosphopantothenate + ADP + H(+) [RHEA:16373]
  Cofactors: NH4(+), K(+)
  Location: Cytoplasm
  Evidence for the pathway: by sequence model
